MNXR206510: reaction in the MetaNetX namespace

Reaction: calcidiol (MNXM1371240) + H(+) (MNXM1) + O2 (MNXM735438) + NADPH (MNXM738702) = 23S,25-dihydroxyvitamin D3 (MNXM1371441) + NADP(+) (MNXM5) + H2O (WATER)
Mass and charge balanced.
Compounds:
- calcidiol (MNXM1371240; chebi:17933), C27H44O2, charge 0, SMILES C=C1CC[C@H](O)C/C1=C/C=C1\CCC[C@]2(C)[C@@H]([C@H](C)CCCC(C)(C)O)CC[C@@H]12
- H(+) (MNXM1; mnx:PROTON), H, charge 1, SMILES [H+]
- O2 (MNXM735438; chebi:15379), O2, charge 0, SMILES O=O
- NADPH (MNXM738702; chebi:57783), C21H26N7O17P3, charge -4, SMILES NC(=O)C1=CN([C@@H]2O[C@H](COP(=O)([O-])OP(=O)([O-])OC[C@H]3O[C@@H](N4C=NC5=C4N=CN=C5N)[C@H](OP(=O)([O-])[O-])[C@@H]3O)[C@@H](O)[C@H]2O)C=CC1
- 23S,25-dihydroxyvitamin D3 (MNXM1371441; hmdb:HMDB0006720), C27H44O3, charge 0, SMILES C=C1CC[C@@H](O)C/C1=C/C=C1\CCC[C@@]2(C)C1CC[C@@H]2[C@H](C)CC(O)CC(C)(C)O
- NADP(+) (MNXM5; chebi:58349), C21H25N7O17P3, charge -3, SMILES NC(=O)C1=CC=C[N+]([C@@H]2O[C@H](COP(=O)([O-])OP(=O)([O-])OC[C@H]3O[C@@H](N4C=NC5=C4N=CN=C5N)[C@H](OP(=O)([O-])[O-])[C@@H]3O)[C@@H](O)[C@H]2O)=C1
- H2O (WATER; mnx:WATER), H2O, charge 0, SMILES [H]O[H]

The same reaction in each source database:
- VMH RE1308C: O2 + h + calcidiol + Nicotinamide adenine dinucleotide phosphate - reduced => Water + Nicotinamide adenine dinucleotide phosphate + 23S,25-dihydroxyvitamin D3
- VMH RE1308M: O2 + h + Nicotinamide adenine dinucleotide phosphate - reduced + calcidiol => Water + Nicotinamide adenine dinucleotide phosphate + 23S,25-dihydroxyvitamin D3
